Serotonin and anxiety
Mus musculus pathway, WikiPathways WP2141
Classified as: serotonin signaling pathway; anxiety disorder; serotonergic neuron; altered calcineurin signaling pathway; calcium/calmodulin dependent kinase signaling pathway

Benekareddy et al observed the phenomenon that rats who were maternally separated show increased levels of induced anxiety-related behaviour during adulthood. Type 2 serotonin receptors have been implicated in anxiety related behaviour and may be suitable targets for reducing anxiety response. Benekareddy et al report that treatment with ketanserin (a serotonergic antagonist) during postnatal life blocked the long-lasting effects of maternal separation on anxiety behavior in the open field test and the elevated plus maze. Immediate Early Genes such as Arc have been found to be significantly affected in expression (Benekareddy et al). The downstream and upstream gene products of Arc were partly elucidated and presented in a pathway.

Note that part of this pathway is based on results obtained from research done in rattus norvegicus.

Interactions:
- mGluR1 (Grm1) -> Ca²⁺ (dashed line)
- Ca²⁺ -> mGluR1 (Grm1):eEF2K complex
- mGluR1 (Grm1):eEF2K complex -> mGluR1 (Grm1) (dashed line)
- mGluR1 (Grm1):eEF2K complex -> eEF2K (dashed line)
- mGluR1 (Grm1) -| Fmr1 [nucleus]
- Fmr1 [nucleus] -| Arc [nucleus]
- Arc [nucleus] -> Arc
- Arc -> Arc (dashed line)
- Arc -> Ppp3ca
- Ppp3ca -> Trpv1
- Ppp3ca -| Arc
- Trpv1 stimulates ANXIETY
- eEF2 -> eEF2-P (catalysed by eEF2K)
- eEF2-P -> eEF2-P [nucleus] (dashed line)
- eEF2-P [nucleus] stimulates Arc [nucleus]
- (Htr2c, Htr2a) -> Fos
- (Htr2c, Htr2a) -> Arc
- (Htr2c, Htr2a) -> Crh
- Crh -> Pomc
- Ketanserin -| Htr2c
- Ketanserin -| Htr2a
- Ketanserin -| Adra1a (PMID 2459516)
- Ketanserin -| Htr1a
- Htr1a -> Crh
- E-box [nucleus] drives transcription or translation of Arc [nucleus]
- DOC -> THDOC (catalysed by Pomc)
- THDOC stimulates CHRONIC STRESS
- THDOC -> Gabra1
- Ca²⁺ -> Arc (dashed line)
- Arc -> Ca²⁺ (dashed line)

Also drawn, without a connecting line: Prkcb; Plek; Plcd4

Genes and proteins (19): Plcd4, Plek, Pomc, Grm1, Trpv1, Prkcb, Camk2b, Fmr1, Eef2k, Crh, Ppp3ca, Eef2, Gabra1, Arc, Htr2c, Fos, Htr1a, Adra1a, Htr2a

Metabolites: THDOC, Ketanserin, Ca²⁺, DOC

Diagram labels: Dissociation; de Novo synthesis; Nucleus; Miscellaneous genes possibly involved; positive allosteric modulation
Notes on components:
- mGluR1 (Grm1): G-protein-coupled phosphatidylinositol-calcium second messenger system
- Prkcb: Protein kinase C
- Gabra1: GABA a receptor
- eEF2K: Phosphorylates eEF2
- Arc: Calcium ion channel
Literature for components:
- Plcd4: PMID 21959103
- Ketanserin: PMID 21959103
- Ca²⁺: PMID 19005037
- Trpv1: PMID 22260796
- Ppp3ca: PMID 15546853, 22260796
- Arc: PMID 15546853
- Htr1a: PMID 2459516
- Arc: PMID 21959103, 15546853
- Arc: PMID 19005037
References:
- van der Starre PJ et al. (1988) The alpha-adrenergic receptor blocking effect of ketanserin and the interaction between alpha-adrenergic and S2-serotonergic receptor blockade. J Cardiovasc Pharmacol. PMID 2459516
- Reddy DS (2006) Physiological role of adrenal deoxycorticosterone-derived neuroactive steroids in stress-sensitive conditions. Neuroscience. PMID 16325348
- Benekareddy M et al. (2011) Postnatal serotonin type 2 receptor blockade prevents the emergence of anxiety behavior, dysregulated stress-induced immediate early gene responses, and specific transcriptional changes that arise following early life stress. Biol Psychiatry. PMID 21959103
- Bramham CR et al. (2008) The immediate early gene arc/arg3.1: regulation, mechanisms, and function. J Neurosci. PMID 19005037
- Shuttleworth TJ et al. (2004) ARC channels: a novel pathway for receptor-activated calcium entry. Physiology (Bethesda). PMID 15546853
- Jensen T et al. (2012) Calcineurin is required for TRPV1-induced long-term depression of hippocampal interneurons. Neurosci Lett. PMID 22260796